Pathway: gluconeogenesis
Organism: Rhodopseudomonas palustris (strain HaA2)

Class: Carbohydrate biosynthesis

Member: Phosphoenolpyruvate carboxykinase (ATP), gene pckA (RPB_0461), UniProt Q2J2Y8, EC 4.1.1.49
  oxaloacetate + ATP = phosphoenolpyruvate + ADP + CO2 [RHEA:18617]
  Cofactors: Mn(2+)
  Location: Cytoplasm
  Evidence for the pathway: by sequence model
